Relations of Homo sapiens TMC5 in Comparative Toxicogenomics Database, through Pathway Commons
Gene-to-gene relations here were derived automatically, often by joining two papers through a shared chemical. They need not mean that one gene acts on the other.

TMC5 has its expression controlled by NOG [PMID 27188386]; TGFB1 [PMID 30165855].
TMC5 is affected by 17beta-estradiol [PMID 30165855]; 3-isobutyl-1-methyl-7H-xanthine [PMID 16997883]; 8-Br-cAMP [PMID 16997883]; Aflatoxin B2 alpha [PMID 30157460]; Copper [PMID 20971185]; Lactic Acid [PMID 30851411]; N(alpha)-methyl-L-tryptophan [PMID 31054353]; Selenium [PMID 19244175]; Vitamin E [PMID 19244175]; aflatoxin B1 [PMID 27153756]; all-trans-retinoic acid [PMID 21934132, 23724009, 23830798]; benzo[a]pyrene [PMID 27901495]; benzo[a]pyrene diol epoxide I [PMID 20018196]; bisphenol A [PMID 28505145, 31601247]; cadmium atom [PMID 23369406]; copper(II) sulfate [PMID 19549813]; dexamethasone [PMID 16997883]; dorsomorphin [PMID 27188386]; hydrogen peroxide [PMID 18951874]; methylmercury chloride [PMID 28001369]; panobinostat [PMID 26272509, 27188386]; phenylmercury acetate [PMID 26272509, 27188386]; silicon dioxide [PMID 25895662]; sulforaphane [PMID 31838189]; theophylline [PMID 18951874].
TMC5 is affected by thimerosal [PMID 27188386]; trichostatin A [PMID 24935251]; valproic acid [PMID 24383497]; vorinostat [PMID 26272509, 27188386]; zoledronic acid [PMID 24714768].